MNXR205153: reaction in the MetaNetX namespace

Reaction: 1,2-Diacylglycerol-Ld-Sm-Pool (MNXM1563671) + H2O (WATER) = Fatty-Acid-Ld-Sm-Pool (MNXM1563679) + 1-Acylglycerol-Ld-Sm-Pool (MNXM1563685)
Not balanced or not checked.
Compounds:
- 1,2-Diacylglycerol-Ld-Sm-Pool (MNXM1563671; vmhM:HC02060), C5H6O5*2, charge 0, SMILES [*]C(=O)OC[C@H](CO)OC([*])=O
- H2O (WATER; mnx:WATER), H2O, charge 0, SMILES [H]O[H]
- Fatty-Acid-Ld-Sm-Pool (MNXM1563679; vmhM:HC02070), CHO2*, charge 0, SMILES [*]C(=O)O
- 1-Acylglycerol-Ld-Sm-Pool (MNXM1563685; vmhM:HC02076), C4H7O4*, charge 0, SMILES [*]C(=O)OCC(O)CO

The same reaction in each source database:
- VMH HMR_0672: Water + 1,2-Diacylglycerol-Ld-Sm-Pool => 1-Acylglycerol-Ld-Sm-Pool + Fatty-Acid-Ld-Sm-Pool
